Curated chemical-gene interactions, Comparative Toxicogenomics Database
Organism: Homo sapiens

Interactions in context:
- the compound inhibits the reaction [SLCO1B1 protein results in increased import of estradiol-17 beta-glucuronide] (PMID 19560444)
- the compound inhibits the reaction [SLCO1B1 protein results in increased import of Sulfobromophthalein] (PMID 19560444)

Effects on cell and tissue processes:
- the compound analog promotes the reaction [Aminolevulinic Acid analog results in increased cell death], in HT29 Cells (PMID 9328146)
- the compound analog results in increased cell death, in HT29 Cells (PMID 9328146)

Compound: Hematoporphyrins (MeSH D006415)
